# LTE4
Type: metabolite

Targets:
1. CysLT1 receptor [CYSLTR1] (agonist, partial agonist; pKi 7.0-7.8; human; Ki against [3H]LTD4 in human lung parenchyma; PMID 9547367)
2. CysLT1 receptor [CYSLTR1] (agonist, partial agonist; pEC50 6.7; human; pigment dispersion in X. laevis melanophores; PMID 10391245)
3. CysLT1 receptor [CYSLTR1] (agonist, partial agonist; pEC50 6.6-7.2; human; Ca2+ mobilisation assay in COS-7 or HEK-293 cells; PMID 10462554, 10913337, 11093801)
4. CysLT1 receptor [CYSLTR1] (agonist, partial agonist; pIC50 6.6-7.0; human; against [3H]LTD4 in COS-7 cells; PMID 10391245)
5. CysLT1 receptor [CYSLTR1] (agonist, partial agonist; pEC50 6.4; human; aequorin-based Ca2+ assay in HEK-293 cells; PMID 21078884)
6. CysLT2 receptor [CYSLTR2] (agonist, partial agonist; pEC50 6.5-7.1; human; Ca2+ mobilization assay in HEK-293 cells; PMID 10913337, 11093801)
7. CysLT2 receptor [CYSLTR2] (agonist, partial agonist; pIC50 5.7; human; against [3H]LTC4 in COS-1 cells; PMID 10913337)
8. CysLT2 receptor [CYSLTR2] (agonist, partial agonist; pIC50 6.2-6.2; human; against [3H]LTD4 in COS-7 or HEK-293 cells; PMID 10851239, 11093801)
9. CysLT2 receptor [CYSLTR2] (agonist, partial agonist; pEC50 5.6-5.9; human; aequorin-based Ca2+ assay in HEK-293 cells; PMID 10851239, 21078884)
10. CysLT2 receptor [CYSLTR2] (agonist, partial agonist; pKi 6.5; human; Ki against [3H]LTC4 in human lung parenchyma; PMID 9547367)
11. GPR17 [Gpr17] (agonist; pEC50 9.5; mouse; PMID 18974869)